Drug: Troclosene (DCF)
KEGG drug D08650
Also called: Dichloroisocyanuric acid; Taharsept (TN)

Properties:
Formula: C3HCl2N3O3
Exact mass: 196.9395
Mol weight: 197.96

Efficacy:
Antiseptic, Disinfectant (topical)

Classification:
Risk category of Japanese OTC drugs > Second-class OTC drugs > Inorganic and organic chemicals > Dichloroisocyanuric acid

Cross-references:
CAS: 2782-57-2
PubChem: 96025333
LigandBox: D08650
NIKKAJI: J7.912J
